Glycine cleavage system H protein, mitochondrial (gene GCSH, UniProt P20821, BMDBP01981)

Organism: Bos taurus
Type: enzyme
General function: Amino acid transport and metabolism
Specific function: The glycine cleavage system catalyzes the degradation of glycine. The H protein (GCSH) shuttles the methylamine group of glycine from the P protein (GLDC) to the T protein (GCST).

Associated metabolites
Lipoic acid